Organism: Photorhabdus luminescens subsp. laumondii TTO1
Source: RegPrecise 3
Regulator type: Transcription factor
Regulation mode: repressor
Size: 2 genes in 1 operons
Method: comparative genomics reconstruction; positions are relative to the first gene's start codon

Regulated operons:
Operon gntK-gntU
  Sites: TAATGTTACCGATAACAGTT at -65 (score 6.4); AACAGTTACCGGTAACATTT at -52 (score 5.9)
  gntK (plu0497): Thermoresistant gluconokinase (EC 2.7.1.12)
  gntU (plu0498): Low-affinity gluconate transporter

Regulon: GntR regulon
Biological process: Gluconate utilization
Effector: Gluconate
Regulator family: LacI
Regulator locus tag: plu0496
Regulog: GntR - Enterobacteriales
